Peptide-based supramolecular vaccine systems
Peptide-based supramolecular vaccine systems. Conor L. O’Neill, et al. Acta Biomater. ;133:153-167. PMC8497425, F2

Evolution of immune responses following supramolecular peptide-based vaccine delivery. After vaccine administration (1), tissue resident APCs such as DCs and MΦs internalize the constructs and process them through either the exogenous or endogenous pathway to present the antigenic epitopes on MHC II or MHC I molecules, respectively (2). The antigen-laden APCs then migrate to the dLNs for antigen presentation to CD4+ or CD8+ T cells. The interaction between MHC molecules and TCRs is supported by costimulatory signals, including ligand–receptor interactions and cytokine signaling, which enhance T cell responses and drive differentiation (3). TH cells then direct further immune activation through cytokine signaling and interaction with B cells and CD8+ T cells. Activated B cells interact with antigen-specific T cells and differentiate into plasma cells that produce long-lived antibody responses. Crosstalk between CD4+ and CD8+ T cells leads to the production of cytotoxic T lymphocytes that detect and eliminate infected cells (4). Created with https://www.BioRender.com.
